ELP6: pathway-derived functional interactions
Reactome functional interaction network. Organism: Homo sapiens.

- ELP6 acts on [catalysis] H4C1.
- ELP6 is acted on by [expression control] RAD21.
- ELP6 is functionally linked, without direction, to [same complex] ELP1, ELP2, ELP3, ELP4, ELP5.